Regulated entity: TNKS
Type: protein
Organism: Homo sapiens
Identifier: O95271
Protein name: Poly [ADP-ribose] polymerase tankyrase-1

Curated causal relations that act on it:
1. PLK1 (Serine/threonine-protein kinase PLK1) stabilizes TNKS by phosphorylation at Thr839 (DTQGRNStPLHLAAG), Thr982 (SLISPAStPSCLSAA), Ser978 (VVSASLIsPASTPSC), Thr1128 (VEEEMQStIREHRDG), Thr930 (LAHGADPtMKNQEGQ).
  Evidence (PMID 21818122; Homo sapiens): Phosphorylation of TNKS1 by Plk1 appears to increase TNKS1 stability and telomeric poly(ADP-ribose) polymerase (PARP) activity.
  Evidence (PMID 21818122; Homo sapiens, HeLa cell): Here, we report that Plk1 forms a complex with TNKS1 in vitro and in vivo, and phosphorylates TNKS1. Phosphorylation of TNKS1 by Plk1 appears to increase TNKS1 stability and telomeric poly(ADP-ribose) polymerase (PARP) activity. By contrast, targeted inhibition of Plk1 or mutation of phosphorylation sites decreased the stability and PARP activity of TNKS1, leading to distort mitotic spindle-pole assembly and telomeric ends.
2. XAV939 (chemical) down-regulates the activity of TNKS by chemical inhibition.
  Evidence (PMID 19759537; in vitro): In biochemical activity assays, XAV939 strongly inhibited TNKS1 and TNKS2, with half-maximal inhibitory concentration values of 0.011 and 0.004 μM, respectively, but displayed much weaker effects on PARP1 and PARP2
3. XAV939 (chemical) down-regulates TNKS by chemical inhibition.
  Evidence (PMID 19759537; Homo sapiens): Xav939 inhibits the poly-adp-ribosylating enzymes tankyrase 1 and tankyrase 2.
  Evidence (Other; Homo sapiens; Selleck)
4. RNF146 (E3 ubiquitin-protein ligase RNF146) down-regulates the quantity of TNKS by ubiquitination.
  Evidence (PMID 21799911; Homo sapiens, HEK-293 cell): We show that RNF146, tankyrase, and Axin form a protein complex, and that RNF146 mediates ubiquitylation of all three proteins to target them for proteasomal degradation.